Transcription factor: Irf8 (interferon regulatory factor 8)
Species: Mus musculus
Database: TRRUST v2
Content: regulatory links found by sentence-based text mining and checked by hand

Activated targets (10):
- Nf1 (neurofibromin 1): PMID 15371411, 16914719
- Ccl5 (C-C motif chemokine ligand 5): PMID 16707500
- Cdkn2b (cyclin dependent kinase inhibitor 2B): PMID 14976051
- Nos2 (nitric oxide synthase 2, inducible): PMID 12429737
- Fancc (Fanconi anemia, complementation group C): PMID 23925293
- Il12b (interleukin 12b): PMID 12417340, 12876285, 15837792, 17289816, 10861061, 12393459, 19893639
- Jak1 (Janus kinase 1): PMID 17878376
- Il27 (interleukin 27): PMID 20435892
- Il12a (interleukin 12a): PMID 15489234
- Il1b (interleukin 1 beta): PMID 10453013

Repressed targets (3):
- Dab2 (disabled 2, mitogen-responsive phosphoprotein): PMID 11823414
- Gas2 (growth arrest specific 2): PMID 20679491
- Slc11a1 (solute carrier family 11 (proton-coupled divalent metal ion transporters), member 1): PMID 12904288, 18045875

Targets, direction not stated (10):
- Ifng (interferon gamma): PMID 18802049
- Abl1 (Abl proto-oncogene 1, non-receptor tyrosine kinase): PMID 12933588
- Spi1 (Spi-1 proto-oncogene): PMID 10453013
- Il12: PMID 9348310
- Tlr11 (toll-like receptor 11): PMID 19801549
- Tnf (tumor necrosis factor): PMID 18802049
- C1qb (complement component 1, q subcomponent, beta polypeptide): PMID 21862594
- Bcr (BCR activator of RhoGEF and GTPase): PMID 12933588
- Cd8a (CD8 subunit alpha): PMID 12393459
- Cflar (CASP8 and FADD-like apoptosis regulator): PMID 19155307
